Pathway: thiamine diphosphate biosynthesis
Organism: Acinetobacter baumannii (strain AB307-0294)

Class: Cofactor biosynthesis

Member: Phosphomethylpyrimidine synthase, gene thiC (ABBFA_003281), UniProt B7H1M6, EC 4.1.99.17
  5-amino-1-(5-phospho-beta-D-ribosyl)imidazole + S-adenosyl-L-methionine = 4-amino-2-methyl-5-(phosphooxymethyl)pyrimidine + CO + 5'-deoxyadenosine + formate + L-methionine + 3 H(+) [RHEA:24840]
  Cofactors: [4Fe-4S] cluster
  Evidence for the pathway: by sequence model
Member: Thiazole synthase, gene thiG (ABBFA_001174), UniProt B7GZV4, EC 2.8.1.10
  [ThiS sulfur-carrier protein]-C-terminal-Gly-aminoethanethioate + 2-iminoacetate + 1-deoxy-D-xylulose 5-phosphate = [ThiS sulfur-carrier protein]-C-terminal Gly-Gly + 2-[(2R,5Z)-2-carboxy-4-methylthiazol-5(2H)-ylidene]ethyl phosphate + 2 H2O + H(+) [RHEA:26297]
  Location: Cytoplasm
  Function: Catalyzes the rearrangement of 1-deoxy-D-xylulose 5-phosphate (DXP) to produce the thiazole phosphate moiety of thiamine. Sulfur is provided by the thiocarboxylate moiety of the carrier protein ThiS. In vitro, sulfur can be provided by H(2)S.
  Evidence for the pathway: by sequence model

Sub-pathway: 4-methyl-5-(2-phosphoethyl)-thiazole from 5-(2-hydroxyethyl)-4-methylthiazole
Step 1 of 1: Hydroxyethylthiazole kinase, gene thiM (ABBFA_001371), UniProt B7H160, EC 2.7.1.50
  5-(2-hydroxyethyl)-4-methylthiazole + ATP = 4-methyl-5-(2-phosphooxyethyl)-thiazole + ADP + H(+) [RHEA:24212]
  Cofactors: Mg(2+)
  Evidence for the pathway: by sequence model
